Relations of Homo sapiens ALDH3B1 in Recon X, through Pathway Commons
Pathway Commons derived these pairs by rule from the database's reactions. Any PMIDs belong to those reactions, and may not test the pair.

ALDH3B1 catalyses a step that follows the step catalysed by AACS [PMID 6884990, 10843999, 11579996, 11946484, 12623130, 12810727]; AANAT [PMID 6884990, 8661026, 10722724, 12810727, 13084583]; ACAT2 [PMID 6884990, 12810727]; ACOT12 [PMID 238571, 2901103, 6109001, 6884990, 10843999, 11579996 and 5 more]; ACOT6 [PMID 6884990, 9153233, 10092594, 10578051, 10817395, 10944470 and 6 more]; ACP2 [PMID 3741411, 6884990, 10884298, 12239217, 12543708, 12810727 and 1 more]; ACP3 [PMID 3741411, 6884990, 10884298, 12239217, 12543708, 12810727 and 1 more]; ACP5 [PMID 3741411, 6884990, 10884298, 12239217, 12543708, 12810727 and 1 more]; ACP6 [PMID 3741411, 6884990, 10884298, 12239217, 12543708, 12810727 and 1 more]; ACSBG2 [PMID 11579996, 11946484, 16868315, 17762044]; ACSL1 [PMID 1531127, 6884990, 11579996, 11946484, 12810727, 15292367]; ACSL3 [PMID 1531127, 6884990, 11579996, 11946484, 12810727, 15292367]; ACSL4 [PMID 6884990, 11579996, 11946484, 12810727, 15292367]; ACSL5 [PMID 1531127, 11579996, 11946484]; ACSS2 [PMID 10843999, 11579996, 11946484, 12623130]; ADH1A [PMID 2296157, 3466164, 6487654, 9823300, 10424772, 11762128 and 4 more]; ADH1B [PMID 2296157, 3466164, 6487654, 9823300, 10424772, 11762128 and 5 more]; ADH1C [PMID 2296157, 3466164, 6487654, 9823300, 10424772, 11762128 and 4 more]; ADH4 [PMID 2296157, 3466164, 6487654, 9823300, 10424772, 11762128 and 4 more]; ADH5 [PMID 2296157, 3466164, 6487654, 9823300, 10424772, 11762128 and 4 more]; ADH6 [PMID 2296157, 3466164, 6487654, 9823300, 10424772, 11762128 and 4 more]; ADH7 [PMID 2296157, 3466164, 6487654, 9823300, 10424772, 11762128 and 4 more]; ADHFE1 [PMID 2296157, 3466164, 6487654, 9823300, 10424772, 11762128 and 4 more]; ADK [PMID 11579996, 11946484]; ADSL [PMID 1302001, 2004782, 11579996, 11946484].
ALDH3B1 catalyses a step that follows the step catalysed by AGPAT1 [PMID 838734, 6884990, 12810727]; AGPAT2 [PMID 6884990, 12810727]; AGPAT4 [PMID 6884990, 12810727]; AGPAT5 [PMID 6884990, 12810727]; AK1 [PMID 11579996, 11946484]; AK3 [PMID 11078702, 11485571]; AK5 [PMID 9434148, 11078702, 11579996, 11946484]; AK7 [PMID 11579996, 11946484]; AKR1A1 [PMID 11003211, 12616643, 14576493, 19382904, 19382905]; AKR7A2 [PMID 2296157, 6487654, 9823300, 12071861, 15987839]; ALDH1A3 [PMID 5498429, 11579996, 11946484, 12616643]; ALDH3A1 [PMID 5498429, 11579996, 11946484, 12616643]; ALDH3B2 [PMID 5498429, 11579996, 11946484, 12616643]; ALDOB [PMID 2996495, 6284103, 6298387, 11434452]; ALDOC [PMID 2996495, 6284103, 6298387, 11434452]; ALPG [PMID 3741411, 6884990, 10884298, 12239217, 12543708, 12810727 and 1 more]; ALPI [PMID 3741411, 6884990, 10884298, 12239217, 12543708, 12810727 and 1 more]; ALPL [PMID 3741411, 6884990, 10884298, 12239217, 12543708, 12810727 and 1 more]; ALPP [PMID 3741411, 6884990, 10884298, 12239217, 12543708, 12810727 and 1 more]; ANPEP [PMID 6884990, 12675513, 12810727]; AOC1 [PMID 2071588, 8920635, 9653080, 10344773, 11306106, 12072962 and 1 more]; AOC2 [PMID 2071588, 3753983, 6422947, 8255365, 8920635, 9653080 and 8 more]; AOC3 [PMID 2071588, 3753983, 6422947, 8255365, 8920635, 9653080 and 10 more]; APRT [PMID 11579996, 11946484, 14674717, 15196008]; ASNS [PMID 2564390, 2886907, 11579996, 11946484].
ALDH3B1 catalyses a step that follows the step catalysed by BAAT [PMID 6884990, 9153233, 10092594, 10578051, 10817395, 10884298 and 10 more]; BPNT1 [PMID 10224133, 11579996, 11946484]; CHAT [PMID 6884990, 10861222, 12810727]; CHKA [PMID 5498429]; CNDP1 [PMID 4919261, 6884990, 6993048, 12473676, 12810727, 20178671]; CNDP2 [PMID 964683, 4074331, 4919261, 6884990, 6993048, 12473676 and 2 more]; COASY [PMID 6884990, 11579996, 11923312, 11946484, 12810727]; COMT [PMID 1847521, 6422947, 9732974]; CPT1A [PMID 44, 1988962, 3955080, 6884990, 7551818, 7977144 and 33 more]; CPT1B [PMID 44, 1988962, 3955080, 6884990, 7551818, 7977144 and 33 more]; CPT1C [PMID 44, 1988962, 3955080, 6884990, 7551818, 7977144 and 32 more]; CPT2 [PMID 44, 1528846, 1988962, 3955080, 6884990, 7551818 and 33 more]; CYP27A1 [PMID 2403362, 6884990, 12810727]; CYP2E1 [PMID 8627510, 10620320, 12616643, 17084996, 17084997]; DGAT1 [PMID 6884990, 11481335, 12810727]; DGAT2 [PMID 6884990, 11481335, 12810727]; DPEP1 [PMID 964683, 4074331, 6884990, 12810727]; ELOVL4 [PMID 6884990, 11138005, 12810727, 15189125, 18329855]; ENPP1 [PMID 1315502, 3741411, 6884990, 10884298, 11579996, 11946484 and 4 more]; ETNK1 [PMID 5498429]; ETNK2 [PMID 5498429]; FAM227B [PMID 448355, 487087, 11579996, 11946484]; FASN [PMID 2669958, 6884990, 7567999, 9759482, 11579996, 11756679 and 5 more]; GALK1 [PMID 448355, 487087, 11579996, 11946484]; GAMT [PMID 2001229, 6884990, 12810727].
ALDH3B1 catalyses a step that follows the step catalysed by GATM [PMID 6884990, 8547310, 12810727]; GLB1 [PMID 2061324, 5432798, 5498429, 11018465]; GLYCTK [PMID 220505, 5671058, 11579996, 11946484]; GMPS [PMID 11579996, 11946484]; GNPAT [PMID 6884990, 9459311, 9536089, 12810727]; GNPNAT1 [PMID 6884990, 12810727]; GPAT4 [PMID 6884990, 12810727]; GPD2 [PMID 1924964, 2009071, 2884217, 6884990, 7341659, 10843999 and 3 more]; GUK1 [PMID 11078702]; HACD1 [PMID 6884990, 8602861, 8661012, 10395894, 10721716, 12810727 and 1 more]; HACD2 [PMID 6884990, 8602861, 8661012, 10395894, 10721716, 12810727 and 1 more]; HIBCH [PMID 6884990, 8824301, 12810727, 13457352]; HLCS [PMID 11579996, 11946484]; HMGCR [PMID 6833883, 6884990, 10698924, 12810727, 17015489, 18216769]; HMGCS1 [PMID 1358203, 6884990, 7913309, 12810727]; HMGCS2 [PMID 1358203, 6884990, 7893153, 12810727]; IDH1 [PMID 1735445, 1988962, 2355017, 6361812, 6884990, 7892212 and 1 more]; IDH2 [PMID 1735445, 1988962, 2355017, 6361812, 6884990, 7892212 and 1 more]; ITPA [PMID 10727395, 11078702]; LAP3 [PMID 6884990, 12675513, 12810727]; LEFTY1 [PMID 438652, 6173037, 6884990, 10749848, 10884298, 11579996 and 3 more]; MAOA [PMID 2071588, 3753983, 4156831, 6422947, 8255365, 8920635 and 9 more]; MAOB [PMID 2071588, 3753983, 4156831, 6422947, 8255365, 8920635 and 10 more]; MAT1A [PMID 6884990, 12810727]; MAT2A [PMID 6884990, 12810727].
ALDH3B1 catalyses a step that follows the step catalysed by MAT2B [PMID 6884990, 12810727]; MOGAT1 [PMID 6884990, 12810727]; MOGAT2 [PMID 6884990, 12810727]; NADSYN1 [PMID 11579996, 11946484]; NME1 [PMID 11078702]; NME2 [PMID 11078702]; NME3 [PMID 11078702]; NME4 [PMID 9099850, 11078702]; NME6 [PMID 11078702]; NMNAT2 [PMID 11579996, 11946484, 12574164, 14516279]; NMNAT3 [PMID 11579996, 11946484, 12574164, 14516279]; NUDT12 [PMID 3741411, 6884990, 10884298, 12239217, 12543708, 12810727 and 1 more]; NUDT2 [PMID 7767787, 9479504, 11579996, 11946484]; NUDT5 [PMID 10567213, 10722730, 11579996, 11946484, 12717453]; OXSM [PMID 9759482, 11579996, 11946484, 14598172, 18406340]; PDE10A [PMID 8884271, 9210593, 9419816, 10725373, 10872825, 10906126 and 15 more]; PDE11A [PMID 8884271, 9210593, 9419816, 10725373, 10872825, 10906126 and 15 more]; PDE1B [PMID 8884271, 9210593, 9419816, 10725373, 10872825, 10906126 and 15 more]; PDE1C [PMID 8884271, 9210593, 9419816, 10725373, 10872825, 10906126 and 15 more]; PDE3A [PMID 8884271, 9210593, 9419816, 10725373, 10872825, 10906126 and 15 more]; PDE4A [PMID 8884271, 9210593, 9419816, 10725373, 10872825, 10906126 and 15 more]; PDE4B [PMID 8884271, 9210593, 9419816, 10725373, 10872825, 10906126 and 15 more]; PDE4D [PMID 8884271, 9210593, 9419816, 10725373, 10872825, 10906126 and 15 more]; PDE7B [PMID 8884271, 9210593, 9419816, 10725373, 10872825, 10906126 and 15 more]; PDE8B [PMID 8884271, 9210593, 9419816, 10725373, 10872825, 10906126 and 15 more].
ALDH3B1 catalyses a step that follows the step catalysed by PEPD [PMID 2317925, 6884990, 12810727, 14580160, 15552267, 18340504]; PIGW [PMID 6884990, 12810727, 14517336]; PPCDC [PMID 11579996, 11923312, 11946484]; PPCS [PMID 11579996, 11946484]; PRPS1 [PMID 11579996, 11946484]; PRPS2 [PMID 11579996, 11946484]; PTGR3 [PMID 2296157, 6487654, 9823300, 11762128, 12071861, 12592711 and 2 more]; PYCR1 [PMID 438652, 6173037, 6884990, 10749848, 10884298, 11579996 and 3 more]; PYCR2 [PMID 438652, 6173037, 6884990, 10749848, 10884298, 11579996 and 3 more]; PYCR3 [PMID 438652, 6173037, 6884990, 10749848, 10884298, 11579996 and 3 more]; SAT1 [PMID 6884990, 7873553, 12803540, 12810727]; SAT2 [PMID 6884990, 12803540, 12810727]; SEPHS1 [PMID 6461656, 8811175, 11579996, 11946484]; SGPL1 [PMID 11579996, 11946484, 13163064, 15105273, 15659606]; SHMT1 [PMID 627563, 6884990, 8505317, 8611185, 9038835, 12810727]; SLC25A16 [PMID 6884990, 12810727, 14598172]; SLC27A2 [PMID 6884990, 11579996, 11591435, 11946484, 12810727, 16357361 and 3 more]; SLC27A3 [PMID 11579996, 11946484, 16357361, 16868315, 17495600, 17901542]; SLC27A4 [PMID 9, 2009, 10518211, 11579996, 11946484, 12856180 and 5 more]; SLC27A5 [PMID 11579996, 11946484, 16357361, 16868315, 17495600, 17901542]; SLC27A6 [PMID 11579996, 11946484, 16357361, 16868315, 17495600, 17901542]; SLC33A1 [PMID 6884990, 12810727]; SLC36A1 [PMID 6884990, 11390972, 11959859, 12810727]; SLC38A1 [PMID 6884990, 10747860, 10891391, 10930503, 11325958, 11342143 and 2 more]; SLC38A2 [PMID 6884990, 10747860, 10891391, 10930503, 11325958, 11342143 and 2 more].
ALDH3B1 catalyses a step that follows the step catalysed by SLC38A4 [PMID 6884990, 10747860, 10891391, 10930503, 11325958, 11342143 and 2 more]; SLC38A5 [PMID 6884990, 12810727, 12845534, 18195088]; SLC3A2 [PMID 6884990, 10734121, 10863037, 12810727, 14770310]; SLC6A14 [PMID 6884990, 10747860, 10891391, 10930503, 11325958, 11342143 and 2 more]; SLC6A5 [PMID 6884990, 12719981, 12810727]; SLC7A10 [PMID 6884990, 10734121, 10863037, 12810727, 14770310]; SLC7A5 [PMID 6884990, 12810727, 14770309, 14770310]; SLC7A6 [PMID 6884990, 12810727, 14770309, 14770310]; SLC7A8 [PMID 6884990, 10734121, 10863037, 12810727, 14770310]; SOAT1 [PMID 6884990, 8407899, 9020103, 9857049, 12810727, 15850387]; SOAT2 [PMID 6884990, 9756920, 12810727]; SPTLC1 [PMID 6884990, 9363775, 12810727]; SPTLC2 [PMID 6884990, 9363775, 12810727]; TPP1 [PMID 3293467, 4778946, 6746633, 6884990, 7171621, 12810727].
ALDH3B1 catalyses a step that precedes the step catalysed by AACS [PMID 6884990, 10843999, 11579996, 11946484, 12616643, 12623130 and 1 more]; ACAT2 [PMID 6884990, 12810727, 15733928]; ACLY [PMID 2295639, 6884990, 12810727]; ACOT12 [PMID 238571, 2901103, 6884990, 10843999, 12810727, 14086739]; ACOT6 [PMID 6884990, 9153233, 10092594, 10578051, 10817395, 10944470 and 6 more]; ACP2 [PMID 3741411, 6884990, 10884298, 12239217, 12543708, 12810727 and 1 more]; ACP3 [PMID 3741411, 6884990, 10884298, 12239217, 12543708, 12810727 and 1 more]; ACP5 [PMID 3741411, 6884990, 10884298, 12239217, 12543708, 12810727 and 1 more]; ACP6 [PMID 3741411, 6884990, 10884298, 12239217, 12543708, 12810727 and 1 more]; ACSBG2 [PMID 6884990, 12810727, 16868315, 17762044]; ACSL1 [PMID 1531127, 6884990, 10548543, 11579996, 11946484, 12810727 and 6 more]; ACSL3 [PMID 1531127, 6884990, 10548543, 11579996, 11946484, 12810727 and 7 more]; ACSL4 [PMID 6884990, 11579996, 11946484, 12810727, 15292367, 17382292 and 3 more]; ACSL5 [PMID 1531127, 6884990, 10548543, 12810727, 17379924, 17382292 and 3 more]; ACSS2 [PMID 6884990, 10843999, 12616643, 12623130, 12810727]; ACY1 [PMID 9518469, 12616643]; ACY3 [PMID 8252036, 10837925, 12616643]; ADH1A [PMID 3466164, 10424772, 12616643]; ADH1B [PMID 3466164, 10424772, 12616643]; ADH1C [PMID 3466164, 10424772, 12616643]; ADH4 [PMID 3466164, 10424772, 12616643]; ADH5 [PMID 3466164, 10424772, 12616643]; ADH6 [PMID 3466164, 10424772, 12616643]; ADH7 [PMID 3466164, 10424772, 12616643]; ADHFE1 [PMID 3466164, 10424772, 12616643].
ALDH3B1 catalyses a step that precedes the step catalysed by AHCY [PMID 2596825, 6884990, 12590576, 12810727]; AK1 [PMID 11579996, 11946484]; AK3 [PMID 11078702, 11485571]; AK5 [PMID 9434148, 11078702, 11579996, 11946484]; AK7 [PMID 11579996, 11946484]; AKR1A1 [PMID 5498429, 12009299, 12669231]; AKR1B1 [PMID 5498429, 12009299, 12669231]; ALDH1A1 [PMID 5498429, 12616643]; ALDH1A2 [PMID 5498429, 12616643]; ALDH1A3 [PMID 5498429, 11579996, 11946484, 12616643]; ALDH1B1 [PMID 2396980, 3578517, 9160046, 15843442]; ALDH2 [PMID 2396980, 3578517, 9160046, 15843442]; ALDH3A1 [PMID 5498429, 11579996, 11946484, 12616643]; ALDH3A2 [PMID 2396980, 3578517, 5498429, 9160046, 12616643, 15843442]; ALDH3B2 [PMID 5498429, 11579996, 11946484, 12616643]; ALDH7A1 [PMID 2396980, 3578517, 5498429, 9160046, 12616643, 15843442]; ALDH9A1 [PMID 2396980, 3578517, 5498429, 9160046, 12616643, 15843442]; ALPG [PMID 3741411, 6884990, 10884298, 12239217, 12543708, 12810727 and 1 more]; ALPI [PMID 3741411, 6884990, 10884298, 12239217, 12543708, 12810727 and 1 more]; ALPL [PMID 3741411, 6884990, 10884298, 12239217, 12543708, 12810727 and 1 more]; ALPP [PMID 3741411, 6884990, 10884298, 12239217, 12543708, 12810727 and 1 more]; AMPD1 [PMID 1400401, 2345176, 11579996, 11946484]; AMPD2 [PMID 1400401, 2345176, 11579996, 11946484]; AMPD3 [PMID 1400401, 2345176, 11579996, 11946484]; AQP9 [PMID 2296157, 6487654, 9733774, 12096044, 15987839, 16126913].
ALDH3B1 catalyses a step that precedes the step catalysed by BAAT [PMID 6884990, 9153233, 10092594, 10578051, 10817395, 10884298 and 10 more]; CANT1 [PMID 12234496, 12600208, 15652174, 16752921, 17095758]; CHAT [PMID 6884990, 10861222, 12810727]; CNDP1 [PMID 4919261, 6884990, 6993048, 12473676, 12810727, 20178671]; CNDP2 [PMID 964683, 4074331, 4919261, 6884990, 6993048, 12473676 and 2 more]; COASY [PMID 11579996, 11946484]; COMT [PMID 1847521, 2071588, 11306106]; CPT1A [PMID 44, 3955080, 6884990, 7551818, 7977144, 8214594 and 30 more]; CPT1B [PMID 44, 3955080, 6884990, 7551818, 7977144, 8214594 and 30 more]; CPT1C [PMID 44, 3955080, 6884990, 7551818, 7977144, 8214594 and 30 more]; CPT2 [PMID 44, 3955080, 6884990, 7551818, 7977144, 8214594 and 30 more]; CTPS1 [PMID 5498429]; CYB5D1 [PMID 2296157, 6487654, 15987839, 18831974]; CYP27A1 [PMID 2403362, 6884990, 12810727]; DCTD [PMID 5498429, 7642519, 7685356]; DPEP1 [PMID 964683, 4074331, 6884990, 12810727]; ENPP1 [PMID 3741411, 6884990, 10884298, 12239217, 12543708, 12810727 and 1 more]; ENTPD1 [PMID 11923312, 11994049, 13163064, 15893380]; ENTPD3 [PMID 11923312, 11994049, 13163064, 15893380]; ENTPD8 [PMID 11923312, 11994049, 13163064, 15893380]; FASN [PMID 6884990, 9759482, 11579996, 11756679, 11946484, 12810727 and 3 more]; GAMT [PMID 2001229, 6884990, 12810727]; GATM [PMID 6884990, 8547310, 12810727]; GLUL [PMID 5498429]; GLYCTK [PMID 4561013, 6884990, 12810727, 12815048].
ALDH3B1 catalyses a step that precedes the step catalysed by GNE [PMID 4310599, 11078702, 11278832]; GNMT [PMID 6884990, 10843803, 11810299, 12810727]; GPD2 [PMID 1924964, 2009071, 2884217, 6884990, 7341659, 10843999 and 3 more]; GSS [PMID 6884990, 12810727]; GUCY1A1 [PMID 1352257, 7601467, 7761400, 7777544, 7954658, 8838319 and 9 more]; GUCY1A2 [PMID 1352257, 7601467, 7761400, 7777544, 7954658, 8838319 and 9 more]; GUCY1B1 [PMID 1352257, 7601467, 7761400, 7777544, 7954658, 8838319 and 9 more]; GUCY1B2 [PMID 1352257, 7601467, 7761400, 7777544, 7954658, 8838319 and 9 more]; GUCY2C [PMID 1352257, 7601467, 7761400, 7777544, 7954658, 8838319 and 9 more]; GUCY2D [PMID 1352257, 7601467, 7761400, 7777544, 7954658, 8838319 and 9 more]; GUCY2F [PMID 1352257, 7601467, 7761400, 7777544, 7954658, 8838319 and 9 more]; GUK1 [PMID 11078702]; HIBCH [PMID 3888072, 5498429]; IDH1 [PMID 1735445, 1988962, 2355017, 6361812, 6884990, 7892212 and 1 more]; IDH2 [PMID 1735445, 1988962, 2355017, 6361812, 6884990, 7892212 and 1 more]; ITPA [PMID 10727395, 11078702]; LDHA [PMID 2296157, 2440048, 6487654, 11377399, 15240094, 15987839]; LDHAL6A [PMID 2296157, 2440048, 6487654, 11377399, 15240094, 15987839]; LDHAL6B [PMID 2296157, 2440048, 6487654, 11377399, 15240094, 15987839]; LDHB [PMID 2296157, 2440048, 6487654, 11377399, 15240094, 15987839]; LDHD [PMID 2296157, 6487654, 11955284, 12127981, 15987839]; LEFTY1 [PMID 438652, 6173037, 6884990, 10749848, 10884298, 11579996 and 3 more]; LGSN [PMID 5498429]; NADSYN1 [PMID 11579996, 11946484]; NME1 [PMID 11078702].
ALDH3B1 catalyses a step that precedes the step catalysed by NME2 [PMID 11078702]; NME3 [PMID 11078702]; NME4 [PMID 9099850, 11078702]; NME6 [PMID 11078702]; NMNAT2 [PMID 11579996, 11946484, 12574164, 14516279]; NMNAT3 [PMID 11579996, 11946484, 12574164, 14516279]; NPR1 [PMID 1352257, 7601467, 7761400, 7777544, 7954658, 8838319 and 9 more]; NT5C2 [PMID 11133996, 11579996, 11946484]; NUDT12 [PMID 3741411, 6884990, 10884298, 12239217, 12543708, 12810727 and 1 more]; OXSM [PMID 9759482, 11579996, 11946484, 14598172, 18406340]; PEPD [PMID 2317925, 6884990, 12810727, 14580160, 15552267, 18340504]; PNPO [PMID 5498429, 6380540]; PRPS1 [PMID 11579996, 11946484]; PRPS2 [PMID 11579996, 11946484]; PYCR1 [PMID 438652, 6173037, 6884990, 10749848, 10884298, 11579996 and 3 more]; PYCR2 [PMID 438652, 6173037, 6884990, 10749848, 10884298, 11579996 and 3 more]; PYCR3 [PMID 438652, 6173037, 6884990, 10749848, 10884298, 11579996 and 3 more]; RBKS [PMID 15234337]; RHBG [PMID 1417776, 5498429, 8595899, 10444453, 11024028, 12920597 and 2 more]; SGPL1 [PMID 11579996, 11946484, 13163064, 15105273, 15659606]; SHMT1 [PMID 6884990, 8505317, 8611185, 9038835, 12810727]; SLC12A1 [PMID 5498429, 7629105, 8640224, 10617769, 12657561, 12739168]; SLC12A4 [PMID 5498429, 8663127, 10187864, 10347194, 10600773, 12657561 and 1 more]; SLC12A6 [PMID 5498429, 8663127, 10187864, 10347194, 10600773, 12657561 and 1 more]; SLC12A7 [PMID 5498429, 8663127, 10187864, 10347194, 10600773, 12657561 and 1 more].
ALDH3B1 catalyses a step that precedes the step catalysed by SLC16A3 [PMID 2296157, 6487654, 7835905, 8476015, 9425115, 9508842 and 9 more]; SLC16A7 [PMID 2296157, 6487654, 7835905, 8476015, 9425115, 9508842 and 9 more]; SLC16A8 [PMID 2296157, 6487654, 7835905, 8476015, 9425115, 9508842 and 9 more]; SLC24A2 [PMID 5498429, 9478004, 10484410, 10662833, 11294880, 12379639 and 1 more]; SLC25A16 [PMID 6884990, 12810727, 14598172]; SLC27A2 [PMID 6884990, 11579996, 11591435, 11946484, 12810727, 16357361 and 3 more]; SLC27A3 [PMID 6884990, 12810727, 16357361, 16868315, 17495600, 17901542]; SLC27A4 [PMID 9, 2009, 6884990, 10518211, 12810727, 12856180 and 5 more]; SLC27A5 [PMID 6884990, 12810727, 16357361, 16868315, 17495600, 17901542]; SLC27A6 [PMID 6884990, 12810727, 16357361, 16868315, 17495600, 17901542]; SLC32A1 [PMID 6884990, 12750892, 12810727, 15383652]; SLC36A1 [PMID 6884990, 11390972, 11959859, 12810727]; SLC38A5 [PMID 6884990, 12810727, 12845534, 18195088]; SLC3A2 [PMID 6884990, 10734121, 10863037, 12810727, 14770310]; SLC6A5 [PMID 6884990, 12719981, 12810727]; SLC7A10 [PMID 6884990, 10734121, 10863037, 12810727, 14770310]; SLC7A5 [PMID 6884990, 12810727, 14770309, 14770310]; SLC7A6 [PMID 6884990, 12810727, 14770309, 14770310]; SLC7A8 [PMID 6884990, 10734121, 10863037, 12810727, 14770310]; SLC7A9 [PMID 2296157, 6487654, 12616643, 12739169, 15987839]; SLC9A1 [PMID 2536298, 2581505, 5498429, 7631746, 8199403, 8595899 and 2 more]; SLC9A2 [PMID 2536298, 2581505, 5498429, 7631746, 8199403, 8595899 and 2 more]; SLC9A3 [PMID 2536298, 2581505, 5498429, 7631746, 8199403, 8595899 and 2 more]; TPP1 [PMID 3293467, 4778946, 6746633, 6884990, 7171621, 12810727]; UEVLD [PMID 2296157, 2440048, 6487654, 11377399, 15240094, 15987839].
ALDH3B1 controls consumption of (3,4-dihydroxyphenyl)acetate [PMID 2071588, 11306106]; (4-hydroxy-3-methoxyphenyl)acetaldehyde [PMID 6422947, 9732974]; (4-hydroxyphenyl)acetaldehyde [PMID 3753983]; (R)-lactaldehyde [PMID 2296157, 6487654, 15987839]; (S)-lactaldehyde [PMID 2296157, 6487654, 15987839]; 1-methylimidazole-4-acetaldehyde [PMID 10344773]; 3'-dephospho-CoA(2-) [PMID 11579996, 11946484]; 3,4-dihydroxymandelaldehyde [PMID 10424772, 12616643]; 3,4-dihydroxymandelic acid [PMID 10424772, 12616643]; 3,4-dihydroxyphenylacetaldehyde [PMID 2071588, 11306106]; 3-methoxy-4-hydroxyphenylglycolaldehyde; 4-hydroxyphenylacetate [PMID 3753983]; 4-nitrophenolate [PMID 388794, 1730777, 11797369]; 4-nitrophenyl phosphate(2-) [PMID 388794, 1730777, 11797369]; D-glucurono-6,3-lactone [PMID 3779687]; D-ribose [PMID 15234337]; IDP(3-) [PMID 15652174, 16752921, 17095758]; ITP(3-) [PMID 15652174, 16752921, 17095758]; O-phosphonatoethanaminium(1-) [PMID 5498429]; S-adenosyl-L-methionine [PMID 6884990, 12810727]; acetaldehyde [PMID 12616643]; adenosine 5'-monophosphate [PMID 11579996, 11946484]; chenodeoxycholoyl-CoA [PMID 6884990, 12810727]; coenzyme A(4-) [PMID 6884990, 12810727]; deamido-NAD(+) [PMID 11579996, 11946484].
ALDH3B1 controls consumption of glycine [PMID 6884990, 12810727]; glycochenodeoxycholate [PMID 6884990, 12810727]; glycolaldehyde [PMID 11434452]; homovanillic acid [PMID 6422947, 9732974]; nicotinate D-ribonucleotide(2-) [PMID 11579996, 11946484]; pantetheine 4'-phosphate(2-) [PMID 11579996, 11923312, 11946484, 11994049, 13163064, 15893380]; ribitol [PMID 15234337]; vanillylmandelate.
ALDH3B1 controls production of (3,4-dihydroxyphenyl)acetate [PMID 2071588, 11306106]; (4-hydroxy-3-methoxyphenyl)acetaldehyde [PMID 6422947, 9732974]; (4-hydroxyphenyl)acetaldehyde [PMID 3753983]; (R)-lactate [PMID 2296157, 6487654, 15987839]; (S)-lactate [PMID 2296157, 6487654, 15987839]; 1-methyl-4-imidazoleacetic acid [PMID 10344773]; 3'-dephospho-CoA(2-) [PMID 11579996, 11923312, 11946484, 11994049, 13163064, 15893380]; 3,4-dihydroxymandelaldehyde [PMID 10424772, 12616643]; 3,4-dihydroxymandelic acid [PMID 10424772, 12616643]; 3,4-dihydroxyphenylacetaldehyde [PMID 2071588, 11306106]; 3-methoxy-4-hydroxyphenylglycolaldehyde; 4-hydroxyphenylacetate [PMID 3753983]; 4-methylpyridine-3-sulfonic acid [PMID 6884990, 12810727]; 4-nitrophenolate [PMID 388794, 1730777, 11797369]; 4-nitrophenyl phosphate(2-) [PMID 388794, 1730777, 11797369]; D-glucarate(2-) [PMID 3779687]; D-ribose [PMID 15234337]; IDP(3-) [PMID 15652174, 16752921, 17095758]; ITP(3-) [PMID 15652174, 16752921, 17095758]; S-adenosyl-L-homocysteine [PMID 6884990, 12810727]; acetaldehyde [PMID 5498429]; acetate [PMID 12616643]; adenosine 5'-monophosphate [PMID 11579996, 11946484]; ammonium [PMID 5498429]; chenodeoxycholoyl-CoA [PMID 6884990, 12810727].
ALDH3B1 controls production of coenzyme A(4-) [PMID 6884990, 12810727]; deamido-NAD(+) [PMID 11579996, 11946484]; glycine [PMID 6884990, 12810727]; glycochenodeoxycholate [PMID 6884990, 12810727]; glycolate [PMID 11434452]; homovanillic acid [PMID 6422947, 9732974]; nicotinate D-ribonucleotide(2-) [PMID 11579996, 11946484]; pantetheine 4'-phosphate(2-) [PMID 11579996, 11946484]; ribitol [PMID 15234337]; vanillylmandelate.
ALDH3B1 controls transport of the chemical GDP(3-) [PMID 11078702]; GTP(4-) [PMID 11078702].